# 1-deoxy-D-xylulose-5-phosphate reductoisomerase
KEGG ortholog K00099
Symbol: dxr
EC: 1.1.1.267

## Reactions catalysed
2-C-Methyl-D-erythritol 4-phosphate + NADP+ <=> 1-Deoxy-D-xylulose 5-phosphate + NADPH + H+ (R05688)

## Pathways
Terpenoid backbone biosynthesis (map00900)
Metabolic pathways (map01100)
Biosynthesis of secondary metabolites (map01110)

## Modules
C5 isoprenoid biosynthesis, non-mevalonate pathway (M00096)

## Functional classification
Enzymes > 1. Oxidoreductases > 1.1  Acting on the CH-OH group of donors > 1.1.1  With NAD+ or NADP+ as acceptor > 1.1.1.267  1-deoxy-D-xylulose-5-phosphate reductoisomerase

## Genes in model organisms
Arabidopsis thaliana (thale cress): DXR
Escherichia coli K-12 MG1655: dxr
Bacillus subtilis subsp. subtilis 168: dxr
Oryza sativa japonica (Japanese rice): DXR
Mycobacterium tuberculosis H37Rv: dxr
Pseudomonas aeruginosa PAO1: dxr
Synechocystis sp. PCC 6803: sll0019

## Cross-references
COG: COG0743
GO: 0030604

## References
Takahashi S et al. A 1-deoxy-D-xylulose 5-phosphate reductoisomerase catalyzing the formation of 2-C-methyl-D-erythritol 4-phosphate in an alternative nonmevalonate pathway for terpenoid biosynthesis. Proc Natl Acad Sci U S A 95:9879-84 (1998) PMID:9707569
